Downstream signaling of activated FGFR3

Organism: Homo sapiens
Source: Reactome R-HSA-5654708

Part of: Signaling by FGFR3
Sub-pathways:
- Phospholipase C-mediated cascade; FGFR3
- SHC-mediated cascade:FGFR3
- PI-3K cascade:FGFR3
- FRS-mediated FGFR3 signaling

Signaling via FGFRs is mediated via direct recruitment of signaling proteins that bind to tyrosine auto-phosphorylation sites on the activated receptor and via closely linked docking proteins that become tyrosine phosphorylated in response to FGF-stimulation and form a complex with additional complement of signaling proteins.
The activation loop in the catalytic domain of FGFR maintains the PTK domain in an inactive or low activity state. The activation-loop of FGFR1, for instance, contains two tyrosine residues that must be autophosphorylated for maintaining the catalytic domain in an active state. In the autoinhibited configuration, a kinase invariant proline residue at the C-terminal end of the activation loop interferes with substrate binding while allowing access to ATP in the nucleotide binding site.
In addition to the catalytic PTK core, the cytoplasmic domain of FGFR contains several regulatory sequences. The juxtamembrane domain of FGFRs is considerably longer than that of other receptor tyrosine kinases. This region contains a highly conserved sequence that serves as a binding site for the phosphotyrosine binding (PTB) domain of FRS2. A variety of signaling proteins are phosphorylated in response to FGF stimulation, including Shc, phospholipase-C gamma and FRS2 leading to stimulation of intracellular signaling pathways that control cell proliferation, cell differentiation, cell migration, cell survival and cell shape.
Evidence (PubMed): 10377388, 15863030, 8752212, 15863038

Genes (sub-pathways included) (25): FGF1, FGF16, FGF17, FGF18, FGF2, FGF20, FGF23, FGF4, FGF5, FGF8, FGF9, FGFR3, FRS2, FRS3, GAB1, GRB2, HRAS, KRAS, NRAS, PIK3CA, PIK3R1, PLCG1, PTPN11, SHC1, SOS1